STE24 endopeptidase
KEGG ortholog K06013
Symbol: STE24
EC: 3.4.24.84

## Reactions catalysed
  S-Farnesyl protein + H2O <=> Protein C-terminal S-farnesyl-L-cysteine + Peptide (R09845)

## Pathways
  Terpenoid backbone biosynthesis (map00900)
  Biosynthesis of secondary metabolites (map01110)

## Diseases
  Restrictive dermopathy (H00663)
  Mandibuloacral dysplasia (H00665)
  Progeroid laminopathy (H02677)

## Functional classification
  KEGG Orthology (KO) > Brite Hierarchies > Protein families: metabolism > Peptidases and inhibitors
  KEGG Orthology (KO) > Brite Hierarchies > Protein families: signaling and cellular processes > Exosome
  Enzymes > 3. Hydrolases > 3.4  Acting on peptide bonds (peptidases) > 3.4.24  Metalloendopeptidases > 3.4.24.84  Ste24 endopeptidase
  Peptidases and inhibitors > Metallo peptidases > Family M48: Ste24 endopeptidase family
  Exosome > Exosomal proteins > Exosomal proteins of other body fluids (saliva and urine)

## Genes in model organisms
  Homo sapiens (human): ZMPSTE24
  Mus musculus (house mouse): Zmpste24
  Drosophila melanogaster (fruit fly): ste24a
  Caenorhabditis elegans (nematode): fce-1
  Saccharomyces cerevisiae (budding yeast): STE24
  Arabidopsis thaliana (thale cress): ATSTE24
  Rattus norvegicus (rat): Zmpste24
  Danio rerio (zebrafish): zmpste24
  Schizosaccharomyces pombe (fission yeast): ste24
  Oryza sativa japonica (Japanese rice): FACE-1

## References
  Huizinga DH et al. Isoprenylcysteine methylation and demethylation regulate abscisic acid signaling in Arabidopsis. Plant Cell 20:2714-28 (2008) doi:10.1105/tpc.107.053389
  Freije JM et al. Identification and chromosomal location of two human genes encoding enzymes potentially involved in proteolytic maturation of farnesylated proteins. Genomics 58:270-80 (1999) doi:10.1006/geno.1999.5834
  Schmidt WK et al. Reconstitution of the Ste24p-dependent N-terminal proteolytic step in yeast a-factor biogenesis. J Biol Chem 275:6227-33 (2000) doi:10.1074/jbc.275.9.6227
  Pendas AM et al. Defective prelamin A processing and muscular and adipocyte alterations in Zmpste24 metalloproteinase-deficient mice. Nat Genet 31:94-9 (2002) doi:10.1038/ng871
